St6galnac6, ST6 (alpha-N-acetyl-neuraminyl-2,3-beta-galactosyl-1,3)-N-acetylgalactosaminide alpha-2,6-sialyltransferase 6 (Mus musculus)
============================================================

Lipid-related gene in the LIPID MAPS Proteome Database (LMP006608). Gene ID 50935. UniProt Q9JM95.

Synonyms: ST6GalNAcVI; Siat7f
Map Location: 2 B 2
GO function: alpha-N-acetylgalactosaminide alpha-2,6-sialyltransferase activity (IDA)
GO process: ganglioside biosynthetic process (IDA); protein glycosylation (IEA); sialylation (IDA)
GO component: cytoplasm (IDA); Golgi apparatus (IEA); integral component of membrane (IEA)
Domains: Glycosyl transferase, family 29